Reaction: H2O + Sulbactam <-> Substituted beta-amino acid (SABIO-RK)

Aeromonas hydrophila: beta-lactamase (EC 3.5.2.6), Q6X1Y9. Source: An overview of the kinetic parameters of class B beta-lactamases (PMID 8471035).
  H2O + Sulbactam => Substituted beta-amino acid; rate law Michaelis-Menten; recombinant; pH 7, 30 °C; Km(Sulbactam) 3.7e-05 ± 4e-06 M, kcat 0.12 s^-1, kcat/Km(Sulbactam) 3240 M^-1 s^-1
Bacillus cereus: beta-lactamase (EC 3.5.2.6).
  Sulbactam + H2O => Substituted beta-amino acid; rate law Michaelis-Menten; pH 6, 30 °C; Km(Sulbactam) 0.0052 ± 0.000325 M, kcat/Km(Sulbactam) 1900 M^-1 s^-1, kcat 10 s^-1
Escherichia coli: beta-lactamase (EC 3.5.2.6).
  H2O + Sulbactam => Substituted beta-amino acid; recombinant; pH 7, 30 °C; Km(Sulbactam) 3.1e-07 M, kcat 0.18 s^-1, kcat/Km(Sulbactam) 5.8e+05 M^-1 s^-1
Escherichia coli: beta-lactamase (EC 3.5.2.6), blaCTX-M-14 (Q9L5C7). Source: Biochemical characterisation of the CTX-M-14 beta-lactamase (PMID 17207608).
  H2O + Sulbactam => Substituted beta-amino acid; rate law Michaelis-Menten; recombinant; pH 7, 30 °C; kcat/Km(Sulbactam) 4.3e+05 ± 4e+05 M^-1 s^-1, kcat 20 ± 1.3 s^-1, Km(Sulbactam) 4.7e-07 ± 2e-08 M
Stenotrophomonas maltophilia: beta-lactamase (EC 3.5.2.6), blaS (O51899). Source: An overview of the kinetic parameters of class B beta-lactamases (PMID 8471035).
  Sulbactam + H2O => Substituted beta-amino acid; rate law Michaelis-Menten; pH 7, 35 °C; Km(Sulbactam) 7.6e-05 ± 4e-06 M, kcat/Km(Sulbactam) 2.8e+06 M^-1 s^-1, kcat 210 s^-1